A KEGG ortholog group

Diseases:
EDICT syndrome (H02426)

Functional classification:
KEGG Orthology (KO) > Brite Hierarchies > Protein families: signaling and cellular processes > Exosome
KEGG Orthology (KO) > Brite Hierarchies > RNA family > Non-coding RNAs
Exosome > Exosomal RNA > Exosomal RNA of renal carcinoma cells
Exosome > Exosomal RNA > Exosomal RNA of other cancer cells
Non-coding RNAs > Small non-coding RNA > Micro RNA

The ortholog described above: microRNA 184
KEGG ortholog K17177
Symbol: MIR184

Genes in model organisms:
Homo sapiens (human): MIR184
Mus musculus (house mouse): Mir184
Drosophila melanogaster (fruit fly): mir-184
Rattus norvegicus (rat): Mir184
Danio rerio (zebrafish): dre-mir-184-1, dre-mir-184-2

References:
McKiernan RC et al. Expression profiling the microRNA response to epileptic preconditioning identifies miR-184 as a modulator of seizure-induced neuronal death. Exp Neurol 237:346-54 (2012) PMID:22771761
